pyranicin
Homo sapiens, Comparative Toxicogenomics Database, MeSH C475590

Pyranicin results in decreased activity of protein:
- POLG, TOP1, TOP2A (PMID 18202768)

Effects on cell and tissue processes:
- pyranicin results in increased negative regulation of cell population proliferation, in HL-60 Cells (PMID 18202768)
- pyranicin results in increased negative regulation of G2/M transition of mitotic cell cycle, in HL-60 Cells (PMID 18202768)
- pyranicin results in increased positive regulation of apoptotic process, in HL-60 Cells (PMID 18202768)
